Relations of Homo sapiens RPS4XP3 in Comparative Toxicogenomics Database, through Pathway Commons

RPS4XP3 is affected by formaldehyde [PMID 27664576].